Kinetic measurements of one enzymatic reaction
Rattus norvegicus: (S)-2-hydroxy-acid oxidase (EC 1.1.3.15), Hao2 (Q07523). Source: Rat kidney L-2-hydroxyacid oxidase. Structural and mechanistic comparison with flavocytochrome b2 from baker's yeast (PMID 3061453).
  - forward direction; tissue kidney; pH 7.5, 30 °C; Km(Methionine) 0.004 ± 0.001 M, Vmax 2.5e-06 ± 8.334e-07 katal g^-1

Reaction: O2 + Methionine <-> Unknown + H2O2 (SABIO-RK)